Organisms with evidence: Narcissus pseudonarcissus, Oryza sativa, Pantoea ananatis, Zea mays
Source: PlantCyc 17.0

Reaction steps:
1. all-trans neurosporene + an oxidized electron carrier => all-trans-lycopene + a reduced two electron carrier
   no enzyme is linked to this step in the database
2. prephytoene pyrophosphate => 15-cis-phytoene + pyrophosphate (EC 2.5.1.32)
   enzyme: phytoene synthase [Arabidopsis thaliana], encoded by PSY (AT5G17230); evidence: PMID 8016277, 9351247, 12805607. Note: Phytoene synthase (PSY) catalyzes the committed step to carotenoids. The enzyme converts all-trans-geranyl-geranyl diphosphate, produced by the upstream methylerythritol phosphate pathway and geranylgeranyl pyrophosphate synthase, to 15-cis-phytoene. A cDNA encoding phytoene synthase (PSY) was isolated from Arabidopsis thaliana based on the PSY1 cDNA of tomato. Phytoene synthase catalyzes the dimerization of two molecules of geranylgeranyl pyrophosphate to phytoene. The PSY gene was overexpressed in Arabidopsis seedlings resulting in a significant increase of one the phytoene successor intermediate β-carotene. It has been demonstrated in phytochrome mutants of Arabidopsis thaliana that the expression of PSY is under the control of phytochrome.
   enzyme: phytoene synthase [Zea mays], encoded by PSY1 (GRMZM2G300348); evidence: PMID 12354969, 8722797, 15793573. Note: The PSY1 gene of maize (originally named Y1 for the phenotype of yellow endosperm) was the first carotenoid biosynthetic gene isolated from a monocotyledonous plant, although its exact function was not known at the time. The gene was subsequently sequenced and found to encode phytoene synthase. The cDNA was later stably transformed, along with several homologous genes from other organisms, into inherently carotenogenic maize callus, and the performance of the various PSY genes was estimated in terms of both the absolute amounts of carotenoid produced and in the proportion of highly colored calli. The Maize gene was found to be the most efficacious, with a high carotenoid content, and was thus chosen to be used in the construction of an improved Golden Rice strain (β-carotene-producing rice).
   enzyme: phytoene synthase [Narcissus pseudonarcissus], encoded by PSY; located in thylakoid membrane; evidence: PMID 8953242, 8653112, 9288918, 10634784. Note: A cDNA encoding phytoene synthase was cloned from a Narcissus pseudonarcissus flower cDNA library, and the corresponding protein was overexpressed in insect cells using the baculovirus lipofection system. The protein contains an N-terminal transit peptide, and a version in which that sequence has been removed had a much higher activity than the full-length enzyme. The shortened form bound quantitatively to lipid bilayers, and required galactolipids for catalytic activity. Antibodies raised against the recombinant enzyme revealed the presence of two distinct forms of the protein in the cells - a membrane-bound active form and a soluble inactive form, present in the chromoplast stroma. The soluble form forms a protein complex that also conrtains a 70-kDa heat-shock-protein (Hsp70) protein. The soluble form can associate with protein-free liposomal membranes made from chromoplast lipids, and upon addition of FAD becomes active. Once activated, FAD is not required for continuing activity. In a different study the cDNA was cloned and used for in vitro transcription and translation. The recombinant protein was imported into isolated pea chloroplasts, resulting in its truncation by 3kD, and its localization was studied. It was shown that upon import the protein binds specifically to thylakoid membranes. It has been suggested that phytoene synthase form a complex with phytoene desaturase in the stroma prior to binding to the membranes. In a later study, the gene was cloned into rice, as part of engineering an β-carotene synthetic pathway into the rice endosperm (the resulting strain known as Golden Rice).
   enzyme: phytoene synthase [Chlamydomonas reinhardtii], encoded by g1866.t1
3. 2 geranylgeranyl pyrophosphate => prephytoene pyrophosphate + pyrophosphate (EC 2.5.1.32)
   enzyme: prephytoene synthase [Arabidopsis thaliana], encoded by PSY (AT5G17230); evidence: PMID 8016277, 9351247, 12805607. Note: Phytoene synthase (PSY) catalyzes the committed step to carotenoids. The enzyme converts all-trans-geranyl-geranyl diphosphate, produced by the upstream methylerythritol phosphate pathway and geranylgeranyl pyrophosphate synthase, to 15-cis-phytoene. A cDNA encoding phytoene synthase (PSY) was isolated from Arabidopsis thaliana based on the PSY1 cDNA of tomato. Phytoene synthase catalyzes the dimerization of two molecules of geranylgeranyl pyrophosphate to phytoene. The PSY gene was overexpressed in Arabidopsis seedlings resulting in a significant increase of one the phytoene successor intermediate β-carotene. It has been demonstrated in phytochrome mutants of Arabidopsis thaliana that the expression of PSY is under the control of phytochrome.
   enzyme: prephytoene diphosphate synthase [Zea mays], encoded by PSY1 (GRMZM2G300348); evidence: PMID 12354969, 8722797, 15793573. Note: The PSY1 gene of maize (originally named Y1 for the phenotype of yellow endosperm) was the first carotenoid biosynthetic gene isolated from a monocotyledonous plant, although its exact function was not known at the time. The gene was subsequently sequenced and found to encode phytoene synthase. The cDNA was later stably transformed, along with several homologous genes from other organisms, into inherently carotenogenic maize callus, and the performance of the various PSY genes was estimated in terms of both the absolute amounts of carotenoid produced and in the proportion of highly colored calli. The Maize gene was found to be the most efficacious, with a high carotenoid content, and was thus chosen to be used in the construction of an improved Golden Rice strain (β-carotene-producing rice).
   enzyme: prephytoene diphosphate synthase [Narcissus pseudonarcissus], encoded by PSY; located in thylakoid membrane; evidence: PMID 8953242, 8653112, 9288918, 10634784. Note: A cDNA encoding phytoene synthase was cloned from a Narcissus pseudonarcissus flower cDNA library, and the corresponding protein was overexpressed in insect cells using the baculovirus lipofection system. The protein contains an N-terminal transit peptide, and a version in which that sequence has been removed had a much higher activity than the full-length enzyme. The shortened form bound quantitatively to lipid bilayers, and required galactolipids for catalytic activity. Antibodies raised against the recombinant enzyme revealed the presence of two distinct forms of the protein in the cells - a membrane-bound active form and a soluble inactive form, present in the chromoplast stroma. The soluble form forms a protein complex that also conrtains a 70-kDa heat-shock-protein (Hsp70) protein. The soluble form can associate with protein-free liposomal membranes made from chromoplast lipids, and upon addition of FAD becomes active. Once activated, FAD is not required for continuing activity. In a different study the cDNA was cloned and used for in vitro transcription and translation. The recombinant protein was imported into isolated pea chloroplasts, resulting in its truncation by 3kD, and its localization was studied. It was shown that upon import the protein binds specifically to thylakoid membranes. It has been suggested that phytoene synthase form a complex with phytoene desaturase in the stroma prior to binding to the membranes. In a later study, the gene was cloned into rice, as part of engineering an β-carotene synthetic pathway into the rice endosperm (the resulting strain known as Golden Rice).
   enzyme: phytoene synthase [Chlamydomonas reinhardtii], encoded by g1866.t1
4. 15-cis-phytoene + an oxidized electron carrier => all-trans phytofluene + a reduced two electron carrier (EC 1.14.99.-)
   enzyme: phytoene desaturase [Arabidopsis thaliana], gene not recorded; evidence: PMID 9914519. Note: The enzyme phytoene desaturase (PYD) from Arabidopsis thaliana was expressed in E. coli and its function demonstrated.
   follows step 2
5. all-trans phytofluene + an oxidized electron carrier => all-trans-ζ-carotene + a reduced two electron carrier (EC 1.14.99.-)
   enzyme: phytoene desaturase [Arabidopsis thaliana], gene not recorded; evidence: PMID 9914519. Note: The enzyme phytoene desaturase (PYD) from Arabidopsis thaliana was expressed in E. coli and its function demonstrated.
6. all-trans-ζ-carotene + an oxidized electron carrier => all-trans neurosporene + a reduced two electron carrier (EC 1.14.99.30)
   enzyme: ζ-carotene desaturase [Arabidopsis thaliana], gene not recorded; evidence: PMID 9914519. Note: In light ζ-Carotene meets the stereospecific requirements of ζ-carotene desaturase and pro-lycopene is formed. The enzyme has been recombinantly expressed and purified in E. coli and its function demonstrated.
7. all-trans-lycopene => γ-carotene (EC 5.5.1.19)
   enzyme: lycopene β cyclase [Narcissus pseudonarcissus], encoded by LCY1; evidence: PMID 1894603, 9288918, 10634784. Note: The carotenoid biosynthetic enzymes of Narcissus pseudonarcissus are more abundant in the chromoplasts than in the chloroplasts. The lycopene cyclase reaction was investigated in Narcissus pseudonarcissus chromoplast membranes. At the time it was not known that (EC 5.2.1.13, prolycopene isomerase) and EC 5.5.1.19, lycopene β-cyclase are different entities, and the two reactions were studied together, using prolycopene as substrate. The reaction was completely dependent on NADPH, and the authors speculated that the requirement is due to the isomerization reaction, which consis of an intramolecular redox reaction (reduction of the cis double bond, rotation, reoxidation, and trans double bond formation). A cDNA encoding the the cyclase was eventually cloned (under SP6 promoter control), and the clone was used for in vitro transcription and translation. The recombinant protein was imported into isolated pea chloroplasts, resulting in truncation by 8kD, and its localization was studied. Even though the protein is known to depend on membrane association for enzymatic activity, the recombinant protein did not assemble to membranes upon import, and remained in a soluble state in the stroma. The enzyme did show a higher association competence to thylakoid membrane after they were treated with a proteinase, suggesting the presence of thylakoidal inhibitory proteins. The protein formed high molecular-mass complexes upon import, which were partially dissociated upon addition of ATP. In a later study, the gene was cloned into rice, as part of engineering an all-trans-β-carotene synthetic pathway into the rice endosperm (the resulting strain known as Golden Rice).
   enzyme: trans lycopene β- cyclase [Solanum lycopersicum], encoded by CrtL-b; evidence: PMID 8624411, 10205893. Note: The lycopene β-cyclase found in tomato is encoded by the CrtL-b gene which was isolated from tomato leaves. The gene was recombinantly expressed in Escherichia coli and shown to encode a protein able to add a β ring at each end of all-trans-lycopene to form all-trans-β-carotene (and the intermediate: γ-carotene). Additionally, the enzyme was shown to catalyze the formation of β-zeacarotene from all-trans neurosporene. When the gene was coexpressed in Escherichia coli with constructs containing the tomato gene CrtL-e encoding the lycopene ε-cyclase, variable amounts (depending on the constructs used) of α-carotene were obtained, showing that the same lycopene β-cyclase could be used in the formation of β-carotene and α-carotene.
   enzyme: lycopene β cyclase [Arabidopsis thaliana], encoded by LYC (AT3G10230); evidence: PMID 8837512. Note: Encodes a protein with lycopene β-cyclase activity. This enzyme uses the linear, symmetrical lycopene as substrate. The enzyme introduces a ring at both ends of lycopene to form the bicyclic β-carotene (via the formation of the intermediate γ-carotene). The LYC gene from Arabidopsis was recombinantly expressed in engineered E. coli strains modified to produced neurosporene or lycopene. In the former, the gene product led to the formation of β-zeacarotene, whilst in the latter case, it led to the formation of β-carotene with no detectable γ-intermediate.
8. γ-carotene => β-carotene (EC 5.5.1.19)
   enzyme: lycopene β cyclase [Narcissus pseudonarcissus], encoded by LCY1; evidence: PMID 1894603, 9288918, 10634784. Note: The carotenoid biosynthetic enzymes of Narcissus pseudonarcissus are more abundant in the chromoplasts than in the chloroplasts. The lycopene cyclase reaction was investigated in Narcissus pseudonarcissus chromoplast membranes. At the time it was not known that (EC 5.2.1.13, prolycopene isomerase) and EC 5.5.1.19, lycopene β-cyclase are different entities, and the two reactions were studied together, using prolycopene as substrate. The reaction was completely dependent on NADPH, and the authors speculated that the requirement is due to the isomerization reaction, which consis of an intramolecular redox reaction (reduction of the cis double bond, rotation, reoxidation, and trans double bond formation). A cDNA encoding the the cyclase was eventually cloned (under SP6 promoter control), and the clone was used for in vitro transcription and translation. The recombinant protein was imported into isolated pea chloroplasts, resulting in truncation by 8kD, and its localization was studied. Even though the protein is known to depend on membrane association for enzymatic activity, the recombinant protein did not assemble to membranes upon import, and remained in a soluble state in the stroma. The enzyme did show a higher association competence to thylakoid membrane after they were treated with a proteinase, suggesting the presence of thylakoidal inhibitory proteins. The protein formed high molecular-mass complexes upon import, which were partially dissociated upon addition of ATP. In a later study, the gene was cloned into rice, as part of engineering an all-trans-β-carotene synthetic pathway into the rice endosperm (the resulting strain known as Golden Rice).
   enzyme: γ-carotene β- cyclase [Solanum lycopersicum], encoded by CrtL-b; evidence: PMID 8624411, 10205893. Note: The lycopene β-cyclase found in tomato is encoded by the CrtL-b gene which was isolated from tomato leaves. The gene was recombinantly expressed in Escherichia coli and shown to encode a protein able to add a β ring at each end of all-trans-lycopene to form all-trans-β-carotene (and the intermediate: γ-carotene). Additionally, the enzyme was shown to catalyze the formation of β-zeacarotene from all-trans neurosporene. When the gene was coexpressed in Escherichia coli with constructs containing the tomato gene CrtL-e encoding the lycopene ε-cyclase, variable amounts (depending on the constructs used) of α-carotene were obtained, showing that the same lycopene β-cyclase could be used in the formation of β-carotene and α-carotene.

Genes (6): PSY, PSY1, g1866.t1, LCY1, CrtL-b, LYC

The pathway described above is: β-carotene biosynthesis (engineered)

Identifier: PWY-7393
Pathway class: C40 Carotenoid Biosynthesis
Sub-pathways: trans-lycopene biosynthesis I; β-carotene biosynthesis
Linked pathways: geranylgeranyl pyrophosphate -> geranylgeranyl pyrophosphate biosynthesis
Expected taxonomic range: Viridiplantae; Bacteria
References: PMID 10634784, 2643699, 2669883, 15821145, 15793573

Summary:
General Background Golden rice is a variety of rice (Oryza sativa) that has been engineered to synthesize β-carotene, a precursor of vitamin A, in the edible parts of rice, the endosperm. The native rice plant does produce β-carotene, but production is limited to leaves. It has been estimated that in Southeast Asia a quarter of a million children go blind each year due to vitamin A deficiency [PMID 2643699]. It has been estimated that 124 million children worldwide are deficient in vitamin A and that improved nutrition could prevent 1 million to 2 million deaths annually among children [PMID 2669883]. About This Pathway The rice endosperm is capable of synthesizing the early intermediate geranylgeranyl diphosphate. The conversion of geranylgeranyl diphosphate to β-carotene can be divided into three parts: 1. The conversion of geranylgeranyl diphosphate to 15-cis-phytoene, catalyzed by EC 2.5.1.32, 15-cis-phytoene synthase. 2. The conversion of 15-cis-phytoene to all-trans-lycopene 3. The cyclization of all-trans-lycopene to β-carotene, catalyzed by EC 5.5.1.19, lycopene β-cyclase. In carotene-producing plants, the second step (conversion of 15-cis-phytoene to all-trans-lycopene) requires 4 enzymes - 2 desaturases and two isomerases (see trans-lycopene biosynthesis II (oxygenic phototrophs and green sulfur bacteria) and β-carotene biosynthesis). However, in some bacteria the process is catalyzed by a single enzyme, EC 1.3.99.31, phytoene desaturase (lycopene-forming) (see trans-lycopene biosynthesis I). In order to simplify, the researchers have used the bacterial enzyme, reducing the number of required foreign genes to three [PMID 10634784]. In the first version of Golden Rice the first and third parts were catalyzed by the PSY and LCY1 enzymes from Narcissus pseudonarcissus (daffodil), while the middle part was catalyzed by the crtI encoded phytoene desaturase of the bacterium Pantoea ananatis. However, it was soon found that the rice LYCb gene is active in the endosome, and thus not required [PMID 15821145]. The genes were transformed into the rice nuclear genome and placed under the control of an endosperm-specific promoter, so they are only expressed in the endosperm. The first version, known as SGR1, produced 1.6 μg/g of carotenoids under greenhouse conditions. however, field tests showed Golden Rice grown in the field produced 4 to 5 times more β-carotene than when grown under greenhouse conditions. In 2005 a second version, known as Golden Rice 2, has been constructed, substituting the daffodil phytoene synthase with the enzyme from maize. This improved construct produces 23 times more carotenoids than the first version (up to 37 μg/g), and preferentially accumulates β-carotene (up to 31 μg/g) [PMID 15793573].
